De novo transcriptome analysis unravels tissue-specific expression of candidate genes involved in major secondary metabolite biosynthetic pathways of Plumbago zeylanica: implication for pharmacological potential
De novo transcriptome analysis unravels tissue-specific expression of candidate genes involved in major secondary metabolite biosynthetic pathways of Plumbago zeylanica: implication for pharmacological potential. Balachandran Karpaga Raja Sundari, et al. 3 Biotech. 2020 Jun;10(6):271. PMC7260346, F5

Differentially expressed unigenes (DEGs) identified in the “Ubiquinone and other Terpenoid-quinone Biosynthesis” pathway. The fully shaded red boxes represent gene transcripts with high expression in roots of P. zeylanica. The red colored column also indicates the biosynthesis of specific metabolic compounds at high level. This color-coded map corresponds to KEGG pathway: map00130

Automatic matches of the figure's words to Homo sapiens gene names (unchecked): INA, COG3, MAG
